Type: synthetic organic, approved drug

Targets:
1. δ receptor [OPRD1] (agonist, non-selective; pKi 8.0; human; PMID 19027293)
2. κ receptor [OPRK1] (agonist, non-selective; pKi 7.8; human; PMID 19282177)
3. μ receptor [OPRM1] (agonist, non-selective; pKi 5.8; human; PMID 19282177)

Ligand: tramadol